Organism: Acidovorax sp. JS42
Source: RegPrecise 3
Regulator type: RNA regulatory element
Size: 1 genes in 1 operons
Method: comparative genomics reconstruction; positions are relative to the first gene's start codon

Regulated operons:
Operon ribB
  Element: GGCAGGTCTTCAGGG... at -319 (score 72)
  ribB (Ajs_2261): 3,4-dihydroxy-2-butanone 4-phosphate synthase

Regulon: FMN regulon
Biological process: Riboflavin biosynthesis
Effector: Flavin mononucleotide
Regulator family: RF00050
Regulog: FMN - Comamonadaceae
